Candidate Homo sapiens genes, from OCR of the figure and alias matching: TNF, MMP3, MMP9

Caption: The mechanisms underlying the effects of immune cells and cytokines in GERD. (A) T-lymphocytes infiltrate all layers of the esophageal epithelium in patients with GERD. After PPI treatment, the CD3+, CD4+, and CD8+ T-cell counts in the peripheral blood decline along with the levels of the pro-inflammatory cytokines IL-8 and IL-1β. (B) The conversion of BE to EAC is accompanied by a reduction in the number of DCs in tissues. DCs can be used as immunotherapeutic targets by loading tumor-associated antigens and CTLs to attack tumor cells. (C) Degranulation of MCs releases pro-inflammatory mediators such as TNF-α, histamine, and trypsin-like enzymes. The activation of PAR-2 by trypsin-like enzymes reduces occludin expression and expands cell gaps, destroying the esophageal mucosal barrier. MCs can also release SP, VIP, etc., which act on the NTRK1 receptor on sensory neurons, triggering the nociceptive allergy and inflammatory response of the esophagus. (D) Patients with distinct GERD phenotypes show variable levels of inflammatory mediator expression in the esophageal mucosa. MMP-3, MMP-9, IL-8, and IL-10 expression are all markedly elevated in patients with BE, and IL-4 activates the JAK-PI3K signaling pathway in these patients to cause differentiation of the esophageal squamous epithelium into columnar epithelium. The expression of IL-1β, IL-6, and IL-10 is markedly elevated in patients with EE. Patients with NERD show higher levels of IL-1β, TNF-α, INF-γ, and IL-10 expression. Among symptoms, heartburn is mainly mediated by IL-17, TNF-α mediates reflux, and globus pallidus is mainly mediated by IL-8
Paper: Multidimensional mechanisms and therapies underlying gastroesophageal reflux disease: focus on immunity, signaling pathways, and the microbiota-gut-brain axis. Jiajing Zheng, et al. Front Immunol. 2025;16(NA). PMC12313489, F2
Pathway figure: Mechanisms underlying the effects of immune cells and cytokines in GERD
